# Acyl-CoA synthetase short-chain family member 3, mitochondrial (gene ACSS3, UniProt Q9H6R3, HMDBP11602, locus 12q21.31); also called Acyl-CoA synthetase short-chain family member 3

Organism: Homo sapiens
EC: 6.2.1.1, 6.2.1.17
Specific function: Activates acetate so that it can be used for lipid synthesis or for energy generation (By similarity).

## Reactions
reaction R00926 (experimental data)
reaction R01354 (experimental data)

## Pathways
Malonic Aciduria (SMP00198); Malonyl-coa decarboxylase deficiency (SMP00502); Methylmalonic Aciduria Due to Cobalamin-Related Disorders (SMP00201); Mitochondrial Beta-Oxidation of Short Chain Saturated Fatty Acids (SMP00480); Propanoate metabolism (map00640); Propanoate metabolism (map00640); Short-chain 3-hydroxyacyl-CoA dehydrogenase deficiency (SCHAD) (SMP00568)

## Associated metabolites
Adenosine triphosphate; Acetic acid; Coenzyme A; Adenosine monophosphate; Pyrophosphate; Acetyl-CoA; Propinol adenylate; Propionyl-CoA; Propionic acid

## Gene Ontology
Cellular component: mitochondrion
Molecular function: acetate-CoA ligase activity; ATP binding